Text mining of the figure suggests these Homo sapiens genes: CIT, LDHA, MDH2, MAL

Caption: Reactions catalyzed by overexpressed enzymes are represented by bold lines. Glc: Glucose, Frc: Fructose, Cit: Citrate, AcCoA: Acetyl CoA, Mal: Malate, Oaa: Oxaloacetate, Asp: Aspartate, Pyr: Pyruvate, Lac: Lactate, αKG: α ketoglutarate, LDHa: Lactate Dehydrogenase a, PPP: Pentose Phosphate Pathway.
Paper: Comparative Metabolic Analysis of CHO Cell Clones Obtained through Cell Engineering, for IgG Productivity, Growth and Cell Longevity. Camila A. Wilkens, et al. PLoS One. 2015;10(3):e0119053. PMC4358941, F2
Pathway figure: Comparative Metabolic Analysis of CHO Cell Clones Obtained through Cell Engineering, for IgG Productivity, Growth and Cell Longevity
